Organism: Arabidopsis thaliana
Source: AraCyc 15.0

Reactions in order:
1. H+ + H2O + cytidine => uridine + ammonium (EC 3.5.4.5)
   enzyme: cytidine deaminase, encoded by AT4G29630.1, AT4G29570.1, AT4G29650.1, AT4G29640.1, AT4G29580.2, AT4G29600.1, AT4G29610.1, AT4G29620.1; evidence: computational
   enzyme: cytidine deaminase, encoded by AT2G19570.1; inhibited by ammonium (competitive), uridine (competitive), o-phenanthroline; Km cytidine 250 µM; evidence: experimental, PMID 10469156
   enzyme: cytidine deaminase, encoded by AT2G19570.1; evidence: experimental, PMID 10024464
2. uridine + ATP => H+ + UMP + ADP (EC 2.7.1.48)
   enzyme: uridine kinase, encoded by AT1G03030.1, AT4G26510.1, AT5G40870.1, AT3G27440.1, AT1G55810.4, AT2G01460.1, AT1G73980.1, AT1G26190.1, AT3G27190.1; evidence: computational
   enzyme: uridine kinase, encoded by AT5G40870.1; evidence: experimental, PMID 17143579
3. cytidine + ATP => CMP + ADP + H+ (EC 2.7.1.213)
   no enzyme is linked to this step in the database

Genes (18): AT4G29630, AT4G29570, AT4G29650, AT4G29640, CDA1, AT4G29580, AT4G29600, AT4G29610, AT4G29620, AT1G03030, UKL4, UK/UPRT1, UKL5, UKL3, AT2G01460, AT1G73980, AT1G26190, UKL2

Pathway name: pyrimidine ribonucleosides salvage I

Identifier: PWY-7193
Pathway class: Pyrimidine Nucleotide Salvage
Part of: superpathway of pyrimidine ribonucleosides salvage
Linked pathways: CMP -> CMP phosphorylation; uridine -> transport; cytidine -> transport; UMP -> UTP and CTP de novo biosynthesis
Key reactions: URIDINEKIN-RXN
Evidence: experimental
References: PMID 16669783

Summary:
General Background

The essential ribonucleoside triphosphates (UTP and CTP) can be synthesized either de novo (see superpathway of pyrimidine ribonucleotides de novo biosynthesis) or by utilizing free pyrimidine bases (uracil and cytosine) or their nucleosides (uridine and cytidine) by importing them from the environment. Both free bases and nucleosides can be imported into the cell by specialized transporters [PMID 8982282, 22616996, 22857534]. On the other hand, nucleotides (which are phosphorylated) can not be imported due to their negative charge, and thus can not be salvaged from the environment.

Salvage is very important for many types of organisms and cells. Studies with the plant Arabidopsis thaliana showed that uracil salvage is necessary for early development [PMID 19563437] and that uridine salvage plays a crucial role in photoassimilate allocation and partioning [PMID 21828290]. The inability to salvage uracil caused a light-dependent dramatic pale-green to albino phenotype, dwarfism and the inability to produce viable progeny in loss-of-function mutants [PMID 19563437]. In mammals it is generally accepted that only the liver and kidney maintain de novo pyrimidine and purine synthesis, and supply other tissues and organs, including the brain, with pyrimidine nucleosides (mainly uridine) and purine nucleosides and bases for nucleotide synthesis [PMID 11782482, 15772079, 16769123]. 

Any of the pyrimidine bases and pyrimidine nucleosides can in theory serve as a total source of pyrimidine for ribonucleoside triphosphates biosynthesis (and subsequently for deoxyribonucleoside triphosphates synthesis). It is well documented that yeast prefer to salvage nucleobases, while animals prefer the salvage of nucleosides.

About This Pathway

The key enzyme in this salvage pathway is uridine-cytidine kinase (also known as uridine kinase, EC 2.7.1.48). This enzyme catalyzes the phosphorylation of the nucleosides uridine and cytidine to their monophosphate forms.

The enzyme is found in archaea, bacteria, fungi, plants and animals, although some differences exists among the enzymes. For example, the enzyme from Escherichia coli prefers GTP as the phosphate donor [PMID 211379], while the mammalian enzyme prefers ATP. The enzymes from Arabidopsis thaliana are dual-domain proteins, with the second domain resembling EC 2.4.2.9, uracil phosphoribosyltransferase, although they were shown to lack such activity [PMID 19563437].

Another enzyme that participates in the salvage of nucleosides is cytidine deaminase (EC 3.5.4.5). It has been shown in Escherichia coli that exogenously supplied cytidine is not directly converted to CMP. Instead, a very active cytidine deaminase converts it rapidly to uridine, which is phosphorylated to UMP, and eventually converted to UTP and CTP. However, exogenously supplied cytidine will be phosphorylated to CMP if cytidine deaminase is blocked by mutation.

This pathway was shown to be the exclusive pyrimidine ribonucleoside salvage pathway operating in potato tubers [PMID 12244448].
